beta-carboline
Type: chemical
Organism: Homo sapiens
Identifier: CHEBI:109895

Targets:
beta-carboline (chemical) up-regulates the activity of GABA-A (a1-b1-g2) receptor (complex) by chemical activation. PMID 18790874